Pathway: hydrogen sulfide biosynthesis
Organism: Staphylococcus saprophyticus subsp. saprophyticus (strain ATCC 15305 / DSM 20229 / NCIMB 8711 / NCTC 7292 / S-41)

Class: Sulfur metabolism

Sub-pathway: sulfite from sulfate
Member: Adenosine 5'-phosphosulfate reductase, gene cysH (SSP2409), UniProt Q49UL7, EC 1.8.4.10
  [thioredoxin]-disulfide + sulfite + AMP + 2 H(+) = adenosine 5'-phosphosulfate + [thioredoxin]-dithiol [RHEA:21976]
  Cofactors: [4Fe-4S] cluster
  Location: Cytoplasm
  Function: Catalyzes the formation of sulfite from adenosine 5'-phosphosulfate (APS) using thioredoxin as an electron donor.
  Evidence for the pathway: by sequence model
Step 1 of 3: Sulfate adenylyltransferase, gene sat (SSP2402), UniProt Q49UM4, EC 2.7.7.4
  sulfate + ATP + H(+) = adenosine 5'-phosphosulfate + diphosphate [RHEA:18133]
  Evidence for the pathway: by sequence model
Step 2 of 3: Adenylyl-sulfate kinase, gene cysC (SSP2401), UniProt Q49UM5, EC 2.7.1.25
  adenosine 5'-phosphosulfate + ATP = 3'-phosphoadenylyl sulfate + ADP + H(+) [RHEA:24152]
  Function: Catalyzes the synthesis of activated sulfate.
  Evidence for the pathway: by sequence model

Sub-pathway: hydrogen sulfide from sulfite (NADPH route)
Step 1 of 1: Sulfite reductase [NADPH] hemoprotein beta-component, gene cysI (SSP2407), UniProt Q49UL9, EC 1.8.1.2
  hydrogen sulfide + 3 NADP(+) + 3 H2O = sulfite + 3 NADPH + 4 H(+) [RHEA:13801]
  Cofactors: siroheme, [4Fe-4S] cluster
  Evidence for the pathway: by sequence model
